# MTF1
Type: protein
Organism: Homo sapiens
Identifier: Q14872
Protein name: Metal regulatory transcription factor 1

Targets:
- MTF1 increases the expression of GCLC by transcriptional regulation (indirect). PMID 15378601
- MTF1 increases the expression of MCAT by transcriptional regulation (indirect). PMID 15378601
- MTF1 increases the expression of SOD1 by transcriptional regulation (indirect). PMID 15378601